A KEGG ortholog group

[Functional classification]
  KEGG Orthology (KO) > Brite Hierarchies > Protein families: genetic information processing > Transcription factors
  Transcription factors > Prokaryotic type > Other transcription factors > Others

Name of this ortholog: sigma factor-binding protein Crl
KEGG ortholog K11926
Symbol: crl

[References]
  Robbe-Saule V et al. Crl activates transcription initiation of RpoS-regulated genes involved in the multicellular behavior of Salmonella enterica serovar Typhimurium. J Bacteriol 188:3983-94 (2006) PMID:16707690
